MNXR164648: alkyl sulfatase

Reaction: dodecanal (MNXM11432) + CO2 (MNXM13) + H(+) (MNXM1) + succinate (MNXM25) + sulfate (MNXM58) = 2-oxoglutarate (MNXM1368744) + dodecyl sulfate (MNXM51477) + O2 (MNXM735438)
Mass and charge balanced.
Compounds:
- dodecanal (MNXM11432; chebi:27836), C12H24O, charge 0, SMILES CCCCCCCCCCCC=O
- CO2 (MNXM13; chebi:16526), CO2, charge 0, SMILES O=C=O
- H(+) (MNXM1; mnx:PROTON), H, charge 1, SMILES [H+]
- succinate (MNXM25; chebi:30031), C4H4O4, charge -2, SMILES O=C([O-])CCC(=O)[O-]
- sulfate (MNXM58; chebi:16189), O4S, charge -2, SMILES O=S(=O)([O-])[O-]
- 2-oxoglutarate (MNXM1368744; chebi:16810), C5H4O5, charge -2, SMILES O=C([O-])CCC(=O)C(=O)[O-]
- dodecyl sulfate (MNXM51477; chebi:23872), C12H25O4S, charge -1, SMILES CCCCCCCCCCCCOS(=O)(=O)[O-]
- O2 (MNXM735438; chebi:15379), O2, charge 0, SMILES O=O
EC numbers: 1.14.11.77 (alkyl sulfatase)

The same reaction in each source database:
- MetaCyc RXN-20188: dodecyl sulfate + dioxygen + 2-oxoglutarate => dodecanal + succinate + CO2 + sulfate + H+
- Rhea 65748: dodecyl sulfate + 2-oxoglutarate + O2 = dodecanal + sulfate + succinate + CO2 + H(+)
